Reaction: PMF (MNXM01) [side 1] + Asparaginyl-Tyrosyl-Threonine (MNXM744645) [side 1] = PMF (MNXM01) [side 2] + Asparaginyl-Tyrosyl-Threonine (MNXM744645) [side 2]
Mass and charge balanced. Transport between compartments.
Compounds:
- PMF (MNXM01; mnx:PMF), H, charge 1, SMILES [H+]
- Asparaginyl-Tyrosyl-Threonine (MNXM744645; biggM:asntyrthr), C17H24N4O7, charge 0, SMILES C[C@H](O)[C@@H](NC(=O)[C@H](CC1=CC=C(O)C=C1)NC(=O)[C@H](N)CC(N)=O)C(=O)O

The same reaction in each source database:
- BiGG: H+ [cytosol] + Asparaginyl-Tyrosyl-Threonine [cytosol] = H+ [extracellular] + Asparaginyl-Tyrosyl-Threonine [extracellular]
- VMH: h [extracellular] + Asparaginyl-Tyrosyl-Threonine [extracellular] => h [cytosol] + Asparaginyl-Tyrosyl-Threonine [cytosol]

Names: Transport of AsntyrThr, Extracellular

Source identifiers: BiGG ASNTYRTHRt, VMH ASNTYRTHRt
MetaNetX MNXR154781
